Organism: Arabidopsis thaliana
Source: UbiBrowser, known E3 ligase substrates

Substrates (3):
- GAI (GRAS family transcription factor family protein): PMID 22199232
- RGA: PMID 22199232
- RGL2 (RGA-like 2): PMID 22199232

E3 family: Other
E3 ubiquitin ligase: GID2
